Pantothenate and CoA biosynthesis in Rothia mucilaginosa ATCC 25296
Subsystem of iRM23NL: Genome-scale metabolic model of Rothia mucilaginosa DSM20746 (BioModels MODEL2310240001), a genome-scale metabolic model of Rothia mucilaginosa ATCC 25296. It holds 12 reactions and 9 genes.

- H+ + 2 Pyruvate -> (S)-2-Acetolactate + CO2 in the cytosol. Acetolactate synthase (EC 2.2.1.6), encoded by ilvN.
- (R)-2,3-Dihydroxy-3-methylbutanoate + Nicotinamide adenine dinucleotide phosphate <-> (S)-2-Acetolactate + H+ + Nicotinamide adenine dinucleotide phosphate - reduced in the cytosol. Ketol-acid reductoisomerase (2,3-dihydroxy-3-methylbutanoate) (EC 1.1.1.383, 1.1.1.86), encoded by ilvC.
- (R)-2,3-Dihydroxy-3-methylbutanoate -> 3-Methyl-2-oxobutanoate + H2O in the cytosol. Dihydroxy-acid dehydratase (2,3-dihydroxy-3-methylbutanoate) (EC 4.2.1.9), encoded by ilvD.
- 3-Methyl-2-oxobutanoate + H2O + 5,10-Methylenetetrahydrofolate -> 2-Dehydropantoate + 5,6,7,8-Tetrahydrofolate in the cytosol. 3-methyl-2-oxobutanoate hydroxymethyltransferase (EC 2.1.2.11), encoded by panB.
- 2-Dehydropantoate + H+ + Nicotinamide adenine dinucleotide phosphate - reduced -> Nicotinamide adenine dinucleotide phosphate + (R)-Pantoate in the cytosol. 2-dehydropantoate 2-reductase (EC 1.1.1.169), no gene assigned.
- Beta-Alanine + ATP + (R)-Pantoate -> AMP + H+ + (R)-Pantothenate + Diphosphate in the cytosol. Pantothenate synthase (EC 6.3.2.1), encoded by panC.
- ATP + (R)-Pantothenate -> D-4'-Phosphopantothenate + ADP + H+ in the cytosol. Pantothenate kinase (EC 2.7.1.33), encoded by coaA.
- 2-Oxoglutarate + L-Valine <-> 3-Methyl-2-oxobutanoate + L-Glutamate in the cytosol. Valine transaminase (EC 2.6.1.42, 2.6.1.6), encoded by ROTMU0001_RS00040.
- N-((R)-4-Phosphopantothenoyl)-L-cysteine + H+ <-> CO2 + Pantetheine 4'-phosphate in the cytosol. Phosphopantothenoylcysteine decarboxylase (EC 4.1.1.36), encoded by ROTMU0001_RS06110.
- ATP + H+ + Pantetheine 4'-phosphate <-> Dephospho-CoA + Diphosphate in the cytosol. Pantetheine-phosphate adenylyltransferase (EC 2.7.7.3), encoded by coaD.
- ATP + Dephospho-CoA -> ADP + Coenzyme A + H+ in the cytosol. Dephospho-CoA kinase (EC 2.7.1.24), no gene assigned.
- L-Aspartate + H+ -> Beta-Alanine + CO2 in the cytosol. Aspartate 1-decarboxylase (EC 4.1.1.11, 4.1.1.15), no gene assigned.